Drug: Fenclofenac (USAN/INN)
KEGG drug D04142

## Properties
* Formula: C14H10Cl2O3
* Exact mass: 296.0007
* Mol weight: 297.13

## Efficacy
* Anti-inflammatory

## Class
* Anti-inflammatory
* DG01504  Nonsteroidal anti-inflammatory drug (NSAID)
* DG01906  Anti-inflammatory drug, acetic acid derivatives
* DG01898  Anti-inflammatory drug, phenylacetic acid derivative

## Classification
* Drug groups > Anti-inflammatory > DG01504  Nonsteroidal anti-inflammatory drug (NSAID) > DG01906  Anti-inflammatory drug, acetic acid derivatives > DG01898  Anti-inflammatory drug, phenylacetic acid derivative

## Comment
* Nonsteroidal anti-inflammatory drug (NSAID)

## Cross-references
* CAS: 34645-84-6
* PubChem: 47206089
* LigandBox: D04142
* J-GLOBAL: J19.453K
